Possible Homo sapiens genes, matched automatically to the figure's text: ADM, STAT3, SOX9, PAF1

Caption: Hippo pathway dysregulation from pancreas precursor lesions to malignancy. YAP/TAZ aberrant activation is an early event in sporadic and hereditary pancreatitis, pancreatic intraepithelial neoplasia, mucinous cystic lesions and intraductal tubulopapillary neoplasm. ADM: acinar-to ductal metaplasia; CP: chronic pancreatitis; GNAS: guanine nucleotide binding protein, alpha stimulating;IPMN: intraductal papillary mucinous neoplasm; ITPN: intraductal tubular papillary neoplasm;JAK: janus kinase; KRAS: Kirsten rat sarcoma virus; PAF1: polymerase-associated factor 1; PanIN: pancreatic intraepithelial neoplasia; PDAC: Pancreatic ductal adenocarcinoma; PI3K: phosphoinositide 3-kinase; SOX9: sex-determining region Y-box 9; STAT: signal transducer and activator of transcription; TAZ: Transcriptional co-activator with PDZ-binding domain; YAP: Yes-associated protein
Paper: Role of Hippo pathway dysregulation from gastrointestinal premalignant lesions to cancer. Giulia Schiavoni, et al. J Transl Med. 2024;22(NA). PMC10903154, F4
Pathway figure: Hippo pathway dysregulation from pancreas precursor lesions to malignancy
